Excitatory Amino Acid Agonists
Rattus norvegicus, Comparative Toxicogenomics Database, MeSH D018690

Excitatory Amino Acid Agonists results in increased expression of mRNA:
- Arg1, Gdnf, Il10, Il1b, Il6, Tnf (PMID 29425760)

Excitatory Amino Acid Agonists results in decreased expression of protein:
- Dnm1l, Mfn2 (PMID 25416777)
- Mrc1, Slc1a3 (PMID 29425760)
- Parp1 (PMID 19288225)
- Slc6a4 (PMID 31153898)

Excitatory Amino Acid Agonists results in decreased phosphorylation of protein:
- Akt1 (PMID 19201465)
- Gria1 (PMID 28404816)

Excitatory Amino Acid Agonists results in increased expression of protein:
- Bax (PMID 19201465)
- Itgam (PMID 29425760)

Excitatory Amino Acid Agonists results in increased phosphorylation of protein:
- Mapk1, Mapk3 (PMID 19201465)

Excitatory Amino Acid Agonists affects the localization of protein:
- Aifm1 (PMID 19201465)

Excitatory Amino Acid Agonists results in decreased expression of mRNA:
- Bdnf (PMID 29425760)

Excitatory Amino Acid Agonists results in increased expression of protein modified form:
- Casp3 (PMID 29425760)

Excitatory Amino Acid Agonists results in decreased activity of protein:
- Cat (PMID 19201465)

Excitatory Amino Acid Agonists results in increased activity of protein:
- Parp1 (PMID 19288225)

Excitatory Amino Acid Agonists results in increased cleavage of protein:
- Parp1 (PMID 24675465)

Excitatory Amino Acid Agonists results in increased degradation of protein:
- Sqstm1 (PMID 24675465)

Interactions in context:
- Calcium deficiency inhibits the reaction [Excitatory Amino Acid Agonists inhibits the reaction [PICK1 protein binds to AGO2 protein]] (PMID 28404816)
- Excitatory Amino Acid Agonists inhibits the reaction [PICK1 protein binds to AGO2 protein] (PMID 28404816)
- Dizocilpine Maleate inhibits the reaction [Excitatory Amino Acid Agonists affects the localization of AIFM1 protein] (PMID 19201465)
- mangiferin inhibits the reaction [Excitatory Amino Acid Agonists affects the localization of AIFM1 protein] (PMID 19201465)
- morin inhibits the reaction [Excitatory Amino Acid Agonists affects the localization of AIFM1 protein] (PMID 19201465)
- mangiferin inhibits the reaction [Excitatory Amino Acid Agonists results in decreased phosphorylation of AKT1 protein] (PMID 19201465)
- morin inhibits the reaction [Excitatory Amino Acid Agonists results in decreased phosphorylation of AKT1 protein] (PMID 19201465)
- agathisflavone promotes the reaction [Excitatory Amino Acid Agonists results in increased expression of ARG1 mRNA] (PMID 29425760)
- Estradiol promotes the reaction [Excitatory Amino Acid Agonists results in increased expression of ARG1 mRNA] (PMID 29425760)
- Dizocilpine Maleate inhibits the reaction [Excitatory Amino Acid Agonists results in increased expression of BAX protein] (PMID 19201465)
- mangiferin inhibits the reaction [Excitatory Amino Acid Agonists results in increased expression of BAX protein] (PMID 19201465)
- morin inhibits the reaction [Excitatory Amino Acid Agonists results in increased expression of BAX protein] (PMID 19201465)
- agathisflavone inhibits the reaction [Excitatory Amino Acid Agonists results in decreased expression of BDNF mRNA] (PMID 29425760)
- Estradiol inhibits the reaction [Excitatory Amino Acid Agonists results in decreased expression of BDNF mRNA] (PMID 29425760)
- agathisflavone inhibits the reaction [Excitatory Amino Acid Agonists results in increased expression of CASP3 protein modified form] (PMID 29425760)
- Estradiol inhibits the reaction [Excitatory Amino Acid Agonists results in increased expression of CASP3 protein modified form] (PMID 29425760)
- mangiferin inhibits the reaction [Excitatory Amino Acid Agonists results in decreased activity of CAT protein] (PMID 19201465)
- morin inhibits the reaction [Excitatory Amino Acid Agonists results in decreased activity of CAT protein] (PMID 19201465)
- Dizocilpine Maleate inhibits the reaction [Excitatory Amino Acid Agonists results in decreased expression of DNM1L protein] (PMID 25416777)
- agathisflavone promotes the reaction [Excitatory Amino Acid Agonists results in increased expression of GDNF mRNA] (PMID 29425760)
- Estradiol promotes the reaction [Excitatory Amino Acid Agonists results in increased expression of GDNF mRNA] (PMID 29425760)
- [agathisflavone co-treated with Excitatory Amino Acid Agonists] results in increased expression of GLUL protein (PMID 29425760)
- [Estradiol co-treated with Excitatory Amino Acid Agonists] results in increased expression of GLUL mRNA (PMID 29425760)
- Calcium deficiency inhibits the reaction [Excitatory Amino Acid Agonists results in decreased phosphorylation of GRIA1 protein] (PMID 28404816)
- Ascorbic Acid inhibits the reaction [Excitatory Amino Acid Agonists results in increased phosphorylation of GSK3B protein] (PMID 24675465)
- Excitatory Amino Acid Agonists affects the phosphorylation of and results in increased activity of GSK3B protein (PMID 24675465)
- GSK3B protein results in increased susceptibility to Excitatory Amino Acid Agonists (PMID 24675465)
- Resveratrol inhibits the reaction [Excitatory Amino Acid Agonists affects the phosphorylation of GSK3B protein] (PMID 24675465)
- SB 216763 inhibits the reaction [Excitatory Amino Acid Agonists affects the phosphorylation of GSK3B protein] (PMID 24675465)
- agathisflavone promotes the reaction [Excitatory Amino Acid Agonists results in increased expression of IL10 mRNA] (PMID 29425760)
- Estradiol promotes the reaction [Excitatory Amino Acid Agonists results in increased expression of IL10 mRNA] (PMID 29425760)
- agathisflavone inhibits the reaction [Excitatory Amino Acid Agonists results in increased expression of IL1B mRNA] (PMID 29425760)
- Estradiol inhibits the reaction [Excitatory Amino Acid Agonists results in increased expression of IL1B mRNA] (PMID 29425760)
- agathisflavone inhibits the reaction [Excitatory Amino Acid Agonists results in increased expression of IL6 mRNA] (PMID 29425760)
- Estradiol inhibits the reaction [Excitatory Amino Acid Agonists results in increased expression of IL6 mRNA] (PMID 29425760)
- agathisflavone inhibits the reaction [Excitatory Amino Acid Agonists results in increased expression of ITGAM protein] (PMID 29425760)
- Estradiol inhibits the reaction [Excitatory Amino Acid Agonists results in increased expression of ITGAM protein] (PMID 29425760)
- Excitatory Amino Acid Agonists promotes the reaction [MIR134 mRNA results in decreased expression of LIMK1 protein] (PMID 28404816)
- mangiferin inhibits the reaction [Excitatory Amino Acid Agonists results in increased phosphorylation of MAPK1 protein] (PMID 19201465)
- morin inhibits the reaction [Excitatory Amino Acid Agonists results in increased phosphorylation of MAPK1 protein] (PMID 19201465)
- mangiferin inhibits the reaction [Excitatory Amino Acid Agonists results in increased phosphorylation of MAPK3 protein] (PMID 19201465)
- morin inhibits the reaction [Excitatory Amino Acid Agonists results in increased phosphorylation of MAPK3 protein] (PMID 19201465)
- 1,2-bis(2-aminophenoxy)ethane N,N,N',N'-tetraacetic acid acetoxymethyl ester inhibits the reaction [Excitatory Amino Acid Agonists results in decreased expression of MFN2 protein] (PMID 25416777)
- calpeptin inhibits the reaction [Excitatory Amino Acid Agonists results in decreased expression of MFN2 protein] (PMID 25416777)
- Dizocilpine Maleate inhibits the reaction [Excitatory Amino Acid Agonists results in decreased expression of MFN2 protein] (PMID 25416777)
- MFN2 protein results in decreased susceptibility to Excitatory Amino Acid Agonists (PMID 25416777)
- [Estradiol co-treated with Excitatory Amino Acid Agonists] results in increased expression of MRC1 mRNA (PMID 29425760)
- [agathisflavone co-treated with Excitatory Amino Acid Agonists] results in increased expression of NGF mRNA (PMID 29425760)
- [Estradiol co-treated with Excitatory Amino Acid Agonists] results in increased expression of NGF mRNA (PMID 29425760)
- [agathisflavone co-treated with Excitatory Amino Acid Agonists] results in increased expression of NTF4 mRNA (PMID 29425760)
- [Estradiol co-treated with Excitatory Amino Acid Agonists] results in increased expression of NTF4 mRNA (PMID 29425760)
- Niacinamide inhibits the reaction [Excitatory Amino Acid Agonists results in decreased expression of PARP1 protein] (PMID 19288225)
- Niacinamide inhibits the reaction [Excitatory Amino Acid Agonists results in increased activity of PARP1 protein] (PMID 19288225)
- Resveratrol inhibits the reaction [Excitatory Amino Acid Agonists results in increased cleavage of PARP1 protein] (PMID 24675465)
- SB 216763 inhibits the reaction [Excitatory Amino Acid Agonists results in increased cleavage of PARP1 protein] (PMID 24675465)
- Excitatory Amino Acid Agonists affects the localization of and results in increased activity of RELA protein (PMID 19201465)
- mangiferin inhibits the reaction [Excitatory Amino Acid Agonists affects the localization of and results in increased activity of RELA protein] (PMID 19201465)
- morin inhibits the reaction [Excitatory Amino Acid Agonists affects the localization of and results in increased activity of RELA protein] (PMID 19201465)
- Excitatory Amino Acid Agonists results in decreased expression of and results in decreased activity of SIRT1 protein (PMID 19288225)
- Niacinamide inhibits the reaction [Excitatory Amino Acid Agonists results in decreased expression of and results in decreased activity of SIRT1 protein] (PMID 19288225)
- agathisflavone inhibits the reaction [Excitatory Amino Acid Agonists results in decreased expression of SLC1A3 protein] (PMID 29425760)
- Estradiol inhibits the reaction [Excitatory Amino Acid Agonists results in decreased expression of SLC1A3 protein] (PMID 29425760)
- Dextromethorphan inhibits the reaction [Excitatory Amino Acid Agonists results in decreased expression of SLC6A4 protein] (PMID 31153898)
- agathisflavone inhibits the reaction [Excitatory Amino Acid Agonists results in increased expression of TNF mRNA] (PMID 29425760)
- Estradiol inhibits the reaction [Excitatory Amino Acid Agonists results in increased expression of TNF mRNA] (PMID 29425760)

Effects on cell and tissue processes:
- Excitatory Amino Acid Agonists results in decreased aerobic respiration, in Spinal Cord, Motor Neurons, Cells, Cultured (PMID 25416777)
- calpeptin inhibits the reaction [Excitatory Amino Acid Agonists results in increased calcium-dependent cysteine-type endopeptidase activity], in Spinal Cord, Motor Neurons, Cells, Cultured (PMID 25416777)
- calpeptin inhibits the reaction [[Excitatory Amino Acid Agonists results in increased calcium-dependent cysteine-type endopeptidase activity] which results in increased positive regulation of proteolysis involved in protein catabolic process], in Spinal Cord, Motor Neurons, Cells, Cultured (PMID 25416777)
- Excitatory Amino Acid Agonists results in increased calcium-dependent cysteine-type endopeptidase activity, in Spinal Cord, Motor Neurons, Cells, Cultured (PMID 25416777)
- [Excitatory Amino Acid Agonists results in increased calcium-dependent cysteine-type endopeptidase activity] which results in increased positive regulation of proteolysis involved in protein catabolic process, in Spinal Cord, Motor Neurons, Cells, Cultured (PMID 25416777)
- 4,4'-Diisothiocyanostilbene-2,2'-Disulfonic Acid inhibits the reaction [[Sodium Chloride deficiency results in increased hypotonic response] which results in increased secretion of Excitatory Amino Acid Agonists], in Hippocampus (PMID 11512036)
- chelerythrine inhibits the reaction [[Sodium Chloride deficiency results in increased hypotonic response] which results in increased secretion of Excitatory Amino Acid Agonists], in Hippocampus (PMID 11512036)
- cytochalasin E promotes the reaction [[Sodium Chloride deficiency results in increased hypotonic response] which results in increased secretion of Excitatory Amino Acid Agonists], in Hippocampus (PMID 11512036)
- [Sodium Chloride deficiency results in increased hypotonic response] which results in increased secretion of Excitatory Amino Acid Agonists, in Hippocampus (PMID 11512036)
- Tetradecanoylphorbol Acetate promotes the reaction [[Sodium Chloride deficiency results in increased hypotonic response] which results in increased secretion of Excitatory Amino Acid Agonists], in Hippocampus (PMID 11512036)
- calpeptin inhibits the reaction [Excitatory Amino Acid Agonists results in increased mitochondrion disassembly], in Spinal Cord, Motor Neurons, Cells, Cultured (PMID 25416777)
- Dizocilpine Maleate inhibits the reaction [Excitatory Amino Acid Agonists results in increased mitochondrion disassembly], in Spinal Cord, Motor Neurons, Cells, Cultured (PMID 25416777)
- Excitatory Amino Acid Agonists results in increased mitochondrion disassembly, in Spinal Cord, Motor Neurons, Cells, Cultured (PMID 25416777)
- MFN2 protein inhibits the reaction [Excitatory Amino Acid Agonists results in increased mitochondrion disassembly], in Spinal Cord, Motor Neurons, Cells, Cultured (PMID 25416777)
- calpeptin inhibits the reaction [Excitatory Amino Acid Agonists results in increased negative regulation of ATP biosynthetic process], in Spinal Cord, Motor Neurons, Cells, Cultured (PMID 25416777)
- Excitatory Amino Acid Agonists results in increased negative regulation of ATP biosynthetic process, in Spinal Cord, Motor Neurons, Cells, Cultured (PMID 25416777)
- Dextromethorphan inhibits the reaction [Excitatory Amino Acid Agonists results in increased negative regulation of cell size], in Embryonic Structures, Brain Stem, Serotonergic Neurons, Cells, Cultured (PMID 31153898)
- Excitatory Amino Acid Agonists results in increased negative regulation of cell size, in Embryonic Structures, Brain Stem, Serotonergic Neurons, Cells, Cultured (PMID 31153898)
- [sodium arsenite results in increased negative regulation of glutamate metabolic process] which results in increased abundance of Excitatory Amino Acid Agonists, in Hippocampus (PMID 29678590)
- Dextromethorphan inhibits the reaction [Excitatory Amino Acid Agonists results in decreased neuron projection maintenance], in Embryonic Structures, Brain Stem, Serotonergic Neurons, Cells, Cultured (PMID 31153898)
- Excitatory Amino Acid Agonists results in decreased neuron projection maintenance, in Embryonic Structures, Brain Stem, Serotonergic Neurons, Cells, Cultured (PMID 31153898)
- 3-methyladenine inhibits the reaction [Excitatory Amino Acid Agonists results in increased positive regulation of apoptotic process], in Astrocytes, Cell Line (PMID 24675465)
- Ascorbic Acid inhibits the reaction [Excitatory Amino Acid Agonists results in increased positive regulation of apoptotic process], in Astrocytes, Cell Line (PMID 24675465)
- Cyclosporine inhibits the reaction [Excitatory Amino Acid Agonists results in increased positive regulation of apoptotic process], in Astrocytes, Cell Line (PMID 24675465)
- Excitatory Amino Acid Agonists results in increased positive regulation of apoptotic process, in Astrocytes, Cell Line (PMID 24675465)
- GSK3B protein promotes the reaction [Excitatory Amino Acid Agonists results in increased positive regulation of apoptotic process], in Astrocytes, Cell Line (PMID 24675465)
- Resveratrol inhibits the reaction [Excitatory Amino Acid Agonists results in increased positive regulation of apoptotic process], in Astrocytes, Cell Line (PMID 24675465)
- SB 216763 inhibits the reaction [Excitatory Amino Acid Agonists results in increased positive regulation of apoptotic process], in Astrocytes, Cell Line (PMID 24675465)
- 3-methyladenine inhibits the reaction [Excitatory Amino Acid Agonists results in increased positive regulation of autophagic cell death], in Astrocytes, Cell Line (PMID 24675465)
- Ascorbic Acid inhibits the reaction [Excitatory Amino Acid Agonists results in increased positive regulation of autophagic cell death], in Astrocytes, Cell Line (PMID 24675465)
- Cyclosporine inhibits the reaction [Excitatory Amino Acid Agonists results in increased positive regulation of autophagic cell death], in Astrocytes, Cell Line (PMID 24675465)
- Excitatory Amino Acid Agonists results in increased positive regulation of autophagic cell death, in Astrocytes, Cell Line (PMID 24675465)
- GSK3B protein promotes the reaction [Excitatory Amino Acid Agonists results in increased positive regulation of autophagic cell death], in Astrocytes, Cell Line (PMID 24675465)
- Resveratrol inhibits the reaction [Excitatory Amino Acid Agonists results in increased positive regulation of autophagic cell death], in Astrocytes, Cell Line (PMID 24675465)
- SB 216763 inhibits the reaction [Excitatory Amino Acid Agonists results in increased positive regulation of autophagic cell death], in Astrocytes, Cell Line (PMID 24675465)
- Ascorbic Acid inhibits the reaction [Excitatory Amino Acid Agonists results in increased positive regulation of autophagosome assembly], in Astrocytes, Cell Line (PMID 24675465)
- Excitatory Amino Acid Agonists results in increased positive regulation of autophagosome assembly, in Astrocytes, Cell Line (PMID 24675465)
- Resveratrol inhibits the reaction [Excitatory Amino Acid Agonists results in increased positive regulation of autophagosome assembly], in Astrocytes, Cell Line (PMID 24675465)
- SB 216763 inhibits the reaction [Excitatory Amino Acid Agonists results in increased positive regulation of autophagosome assembly], in Astrocytes, Cell Line (PMID 24675465)
- Carbofuran promotes the reaction [Excitatory Amino Acid Agonists results in increased positive regulation of calcium ion import across plasma membrane], in Cerebral Cortex, Neurons, Cells, Cultured (PMID 28725974)
- Dizocilpine Maleate inhibits the reaction [Excitatory Amino Acid Agonists results in increased positive regulation of calcium ion import across plasma membrane], in Cerebellar Cortex, Neurons, Cells, Cultured (PMID 28919410)
- Excitatory Amino Acid Agonists results in increased positive regulation of calcium ion import across plasma membrane, in Cerebellar Cortex, Neurons, Cells, Cultured (PMID 28919410)
- Excitatory Amino Acid Agonists results in increased positive regulation of calcium ion import across plasma membrane, in Cerebral Cortex, Neurons, Cells, Cultured (PMID 28725974)
- N,N,N',N'-tetrakis(2-pyridylmethyl)ethylenediamine promotes the reaction [Excitatory Amino Acid Agonists results in increased positive regulation of calcium ion import across plasma membrane], in Cerebellar Cortex, Neurons, Cells, Cultured (PMID 28919410)
- 1-naphthylacetylspermine inhibits the reaction [[Carbofuran results in increased susceptibility to Excitatory Amino Acid Agonists] which results in increased positive regulation of cell death], in Cerebral Cortex, Neurons, Cells, Cultured (PMID 28725974)
- [Carbofuran results in increased susceptibility to Excitatory Amino Acid Agonists] which results in increased positive regulation of cell death, in Cerebral Cortex, Neurons, Cells, Cultured (PMID 28725974)
- 3-methyladenine inhibits the reaction [Excitatory Amino Acid Agonists results in decreased positive regulation of cell population proliferation], in Astrocytes, Cell Line (PMID 24675465)
- Ascorbic Acid inhibits the reaction [Excitatory Amino Acid Agonists results in decreased positive regulation of cell population proliferation], in Astrocytes, Cell Line (PMID 24675465)
- Cyclosporine inhibits the reaction [Excitatory Amino Acid Agonists results in decreased positive regulation of cell population proliferation], in Astrocytes, Cell Line (PMID 24675465)
- Excitatory Amino Acid Agonists results in decreased positive regulation of cell population proliferation, in Astrocytes, Cell Line (PMID 24675465)
- GSK3B protein promotes the reaction [Excitatory Amino Acid Agonists results in decreased positive regulation of cell population proliferation], in Astrocytes, Cell Line (PMID 24675465)
- Resveratrol inhibits the reaction [Excitatory Amino Acid Agonists results in decreased positive regulation of cell population proliferation], in Astrocytes, Cell Line (PMID 24675465)
- SB 216763 inhibits the reaction [Excitatory Amino Acid Agonists results in decreased positive regulation of cell population proliferation], in Astrocytes, Cell Line (PMID 24675465)
- Ascorbic Acid inhibits the reaction [Excitatory Amino Acid Agonists results in increased positive regulation of hydrogen peroxide biosynthetic process], in Astrocytes, Cell Line, Cytosol (PMID 24675465)
- Ascorbic Acid inhibits the reaction [Excitatory Amino Acid Agonists results in increased positive regulation of hydrogen peroxide biosynthetic process], in Astrocytes, Cell Line, Mitochondria (PMID 24675465)
- Excitatory Amino Acid Agonists results in increased positive regulation of hydrogen peroxide biosynthetic process, in Astrocytes, Cell Line, Cytosol (PMID 24675465)
- Excitatory Amino Acid Agonists results in increased positive regulation of hydrogen peroxide biosynthetic process, in Astrocytes, Cell Line, Mitochondria (PMID 24675465)
- Resveratrol inhibits the reaction [Excitatory Amino Acid Agonists results in increased positive regulation of hydrogen peroxide biosynthetic process], in Astrocytes, Cell Line, Cytosol (PMID 24675465)
- Resveratrol inhibits the reaction [Excitatory Amino Acid Agonists results in increased positive regulation of hydrogen peroxide biosynthetic process], in Astrocytes, Cell Line, Mitochondria (PMID 24675465)
- Excitatory Amino Acid Agonists results in increased positive regulation of long-term synaptic depression, in Embryo, Mammalian, Brain, Neurons, Cells, Cultured (PMID 28404816)
- Excitatory Amino Acid Agonists results in increased positive regulation of microglial cell activation, in Cerebral Cortex, Neural Stem Cells, Cells, Cultured (PMID 29425760)
- Ascorbic Acid inhibits the reaction [Excitatory Amino Acid Agonists results in increased positive regulation of mitochondrial membrane permeability], in Astrocytes, Cell Line, Mitochondria (PMID 24675465)
- Cyclosporine inhibits the reaction [Excitatory Amino Acid Agonists results in increased positive regulation of mitochondrial membrane permeability], in Astrocytes, Cell Line (PMID 24675465)
- Excitatory Amino Acid Agonists results in increased positive regulation of mitochondrial membrane permeability, in Astrocytes, Cell Line, Mitochondria (PMID 24675465)
- Resveratrol inhibits the reaction [Excitatory Amino Acid Agonists results in increased positive regulation of mitochondrial membrane permeability], in Astrocytes, Cell Line, Mitochondria (PMID 24675465)
- SB 216763 inhibits the reaction [Excitatory Amino Acid Agonists results in increased positive regulation of mitochondrial membrane permeability], in Astrocytes, Cell Line (PMID 24675465)
- Ascorbic Acid inhibits the reaction [Excitatory Amino Acid Agonists results in decreased positive regulation of mitochondrial membrane potential], in Astrocytes, Cell Line (PMID 24675465)
- calpeptin inhibits the reaction [Excitatory Amino Acid Agonists results in decreased positive regulation of mitochondrial membrane potential], in Spinal Cord, Motor Neurons, Cells, Cultured (PMID 25416777)
- Cyclosporine inhibits the reaction [Excitatory Amino Acid Agonists results in decreased positive regulation of mitochondrial membrane potential], in Astrocytes, Cell Line (PMID 24675465)
- Excitatory Amino Acid Agonists results in decreased positive regulation of mitochondrial membrane potential, in Astrocytes, Cell Line (PMID 24675465)
- Excitatory Amino Acid Agonists results in decreased positive regulation of mitochondrial membrane potential, in Spinal Cord, Motor Neurons, Cells, Cultured (PMID 25416777)
- Resveratrol inhibits the reaction [Excitatory Amino Acid Agonists results in decreased positive regulation of mitochondrial membrane potential], in Astrocytes, Cell Line (PMID 24675465)
- SB 216763 inhibits the reaction [Excitatory Amino Acid Agonists results in decreased positive regulation of mitochondrial membrane potential], in Astrocytes, Cell Line (PMID 24675465)
- Excitatory Amino Acid Agonists results in increased positive regulation of neuronal action potential, in Cerebral Cortex, Neurons, Cells, Cultured (PMID 29596924)
- agathisflavone inhibits the reaction [Excitatory Amino Acid Agonists results in increased positive regulation of neuron apoptotic process], in Cerebral Cortex, Neural Stem Cells, Cells, Cultured (PMID 29425760)
- Estradiol inhibits the reaction [Excitatory Amino Acid Agonists results in increased positive regulation of neuron apoptotic process], in Cerebral Cortex, Neural Stem Cells, Cells, Cultured (PMID 29425760)
- Excitatory Amino Acid Agonists results in increased positive regulation of neuron apoptotic process, in Cerebral Cortex, Neural Stem Cells, Cells, Cultured (PMID 29425760)
- calpeptin inhibits the reaction [Excitatory Amino Acid Agonists results in increased positive regulation of neuron death], in Spinal Cord, Motor Neurons, Cells, Cultured (PMID 25416777)
- Dizocilpine Maleate inhibits the reaction [Excitatory Amino Acid Agonists results in increased positive regulation of neuron death], in Spinal Cord, Motor Neurons, Cells, Cultured (PMID 25416777)
- Excitatory Amino Acid Agonists results in increased positive regulation of neuron death, in Spinal Cord, Motor Neurons, Cells, Cultured (PMID 25416777)
- calpeptin inhibits the reaction [Excitatory Amino Acid Agonists results in increased positive regulation of reactive oxygen species biosynthetic process], in Spinal Cord, Motor Neurons, Cells, Cultured (PMID 25416777)
- Excitatory Amino Acid Agonists results in increased positive regulation of reactive oxygen species biosynthetic process, in Spinal Cord, Motor Neurons, Cells, Cultured (PMID 25416777)
- [perfluorooctane sulfonic acid results in increased positive regulation of secretion by cell] which results in increased secretion of Excitatory Amino Acid Agonists, in Astrocytes (PMID 31004706)
- Ascorbic Acid inhibits the reaction [Excitatory Amino Acid Agonists results in increased positive regulation of superoxide anion generation], in Astrocytes, Cell Line (PMID 24675465)
- Excitatory Amino Acid Agonists results in increased positive regulation of superoxide anion generation, in Astrocytes, Cell Line (PMID 24675465)
- Resveratrol inhibits the reaction [Excitatory Amino Acid Agonists results in increased positive regulation of superoxide anion generation], in Astrocytes, Cell Line (PMID 24675465)
